A compound

Properties
- Formula: C17H17N2O6
- Exact mass: 345.1087
- Mol weight: 345.33

Reactions
- 2-Descarboxy-cyclo-dopa + Betalamic acid <=> this compound + H2O (R08834)

Pathways
- Betalain biosynthesis (map00965)

Classification
- Phytochemical compounds > Amino acid related compounds > Betalains > Betacyanins

Name of this compound: 2-Descarboxy-betanidin
KEGG compound C17757

Cross-references
- PubChem: 96024084
- NIKKAJI: J1.549.411E
